Caption: The yellow backgrounddenotes the adverse effects on sugarcane under nitrogen stress, whereas the green background highlights the adaptive changesfollowing AMF inoculation, encompassing multifaceted responses in growth, soil nutrient status, and intrinsic metabolic pathways
Paper: Nitrogen starvation induces arbuscular mycorrhizal fungi to optimize resource allocation in sugarcane roots via suppression of basal metabolism. Qiang Liu, et al. NPJ Biofilms Microbiomes. 2026;12(NA). PMC12996433, F8
Pathway figure: Model illustrating nitrogen stress mitigation via symbiotic association of sugarcane roots with AMF
